L-Cysteine Degradation (SMP0002122, PW002110)

Organism: Escherichia coli
Category: Metabolite Pathway / Metabolic

Description:
The degradation of cysteine starts with L-cysteine reacting with l-cysteine desulfhydrase resulting in the release of a hydrogen sulfide, a hydrogen ion and a a 2-aminoprop-2-enoate. The latter compound in turn reacts spontaneously to form a 2-iminopropanoate. This compound in turn reacts spontaneously with water and a hydrogen ion resulting in the release of ammonium and pyruvate.

Reactions and transport:
1. L-Cysteine => Hydrogen sulfide + Hydrogen Ion + 2-aminoprop-2-enoate; catalysed by tryptophanase / L-cysteine desulfhydrase (tnaA)
2. 2-aminoprop-2-enoate => 2-iminopropanoate; spontaneous
3. Water + 2-iminopropanoate + Hydrogen Ion => Ammonium + Pyruvic acid; spontaneous

Proteins:
Tryptophanase (tnaA, P0A853)

Metabolites:
2-aminoprop-2-enoate; 2-iminopropanoate; Ammonium; Hydrogen Ion; Hydrogen sulfide; L-Cysteine; Pyruvic acid; Water

References:
PMID 12883870, PMID 16000837, PMID 704923, PMID 14907623, PMID 7049234, PMID 13271322, PMID 9572924, PMID 14171448, PMID 1428472, PMID 16820466, PMID 6268608, PMID 2502187, PMID 7686882